# Waardenburg Syndrome Type 2
Organism: Homo sapiens
Source: DisGeNet, disease

Members (5):
1. EDNRB, KITLG, MITF, SNAI2, SOX10